IgG4 - Ig kappa immunoglobulin complex, constant regions
Organism: Homo sapiens
Complex Portal accession: CPX-6949
Also called: IgG antibody complex
Assembly: Heterotetramer

Membrane-bound or secreted glycoprotein produced by B lymphocytes. In the recognition phase of humoral immunity, the membrane-bound immunoglobulins serve as receptors which, upon binding of a specific antigen, trigger the clonal expansion and differentiation of B lymphocytes into immunoglobulin-secreting plasma cells. Secreted immunoglobulins (also known as antibodies) mediate the effector phase of humoral immunity, which results in the elimination of bound antigens. IgG occurs predominantly in secreted form and is responsible for longlasting humoral immunity.

Properties: Immunoglobulins consist of two heavy (H) and two light (L) chain subunits. All subunits both contain extracellular constant and variable domains; the variable domains are omitted from this entry as they are unique to each B cell. The antigen binding site is formed by three regions of sequence variability (the complementarity determining regions, or CDRs) of one heavy chain pairing with the three CDRs of its associated light chain. The variable domains are assembled by a process called V-(D)-J rearrangement and can then be subjected to somatic hypermutations which, after exposure to antigen and selection, allow affinity maturation for a particular antigen. Thus, each immunoglobulin has two antigen binding sites with remarkable affinity for a specific antigen.

Gene Ontology: plasma membrane (GO:0005886); adaptive immune response (GO:0002250); antigen binding (GO:0003823); immunoglobulin receptor binding (GO:0034987); IgG immunoglobulin complex (GO:0071735); B cell receptor signaling pathway (GO:0050853); extracellular space (GO:0005615)

Components:
IGKC (Immunoglobulin kappa constant, UniProt P01834), 2 copies
IGHG4 (Immunoglobulin heavy constant gamma 4, UniProt P01861), 2 copies

Reactome: R-HSA-182629
Evidence: biological system reconstruction evidence based on inference from background scientific knowledge used in manual assertion (ECO:0005547)
References: PMID 20176268